chlorophacinone
Rattus norvegicus, Comparative Toxicogenomics Database, MeSH C004662

Interactions in context:
- VKORC1 gene mutant form results in decreased susceptibility to chlorophacinone (PMID 19752778)
